glucosyl-DNA beta-glucosyltransferase
EC 2.4.1.28
Class: Transferases > Glycosyltransferases > Hexosyltransferases
Systematic name: UDP-alpha-D-glucose:D-glucosyl-DNA beta-D-glucosyltransferase (configuration-inverting)
Also called: T6-glucosyl-HMC-beta-glucosyl transferase; T6-beta-glucosyl transferase; uridine diphosphoglucose-glucosyldeoxyribonucleate beta-glucosyltransferase

Reaction
Transfers a beta-D-glucosyl residue from UDP-alpha-D-glucose to a glucosylhydroxymethylcytosine residue in DNA

History
EC 2.4.1.28 created 1965

References
KORNBERG SR et al. Glucosylation of deoxyribonucleic acid by enzymes from bacteriophage-infected Escherichia coli. J Biol Chem 236:1487-93 (1961) PMID:13753193
